Pathway figure: The molecular mechanisms related to microglia activation by the SARS-CoV-2 and S protein
Paper: Unraveling the SARS-CoV-2 spike protein long-term effect on neuro-PASC. Filipe Menezes, et al. Front Cell Neurosci. 2024;18(NA). PMC11688492, F3
Possible Homo sapiens genes, matched automatically to the figure's text: TLR4, MYD88, NLRP3, IL18, IL1B, PANX1, ADAM17

Caption: Schematic overview of the molecular mechanisms related to microglia activation by the SARS-CoV-2 and S protein. Microglial cells can mainly be activated by SARS-CoV-2/S spike protein through the TLR4-signaling pathway. In addition, the S protein enhances activity of the ATP+ ion channel, and PANX1 and purinergic receptor P2X7/K+, which together with calcium influx can lead to ADAM17 activation and mitochondrial dysfunction. Both TLR4 and PANX1/P2X7 activation can lead to activation of NF-Kb transcription factor and inflammasome system activation. These mechanisms together lead to the production of pro-inflammatory cytokines such as TNF-α, IL-6, RIL-6, IL1-β and IL-18, involved in the cytokine storm and the increase of viral infection. Figure created with BioRender.com
